MNXR115204: FASTK

Reaction: Fas-activated serine/threonine protein + ATP = Fas-activated serine/threonine phosphoprotein + ADP
Not balanced or not checked.
Compounds:
- Fas-activated serine/threonine protein (MNXM17620; metacycM:Fas-activated-ser-thre-protein)
- ATP (MNXM3; chebi:30616), C10H12N5O13P3, charge -4, SMILES NC1=NC=NC2=C1N=CN2[C@@H]1O[C@H](COP(=O)([O-])OP(=O)([O-])OP(=O)([O-])[O-])[C@@H](O)[C@H]1O
- Fas-activated serine/threonine phosphoprotein (MNXM17621; metacycM:Fas-activated-ser-thre-protein-P)
- ADP (MNXM40333; chebi:456216), C10H12N5O10P2, charge -3, SMILES NC1=NC=NC2=C1N=CN2[C@@H]1O[C@H](COP(=O)([O-])OP(=O)([O-])[O-])[C@@H](O)[C@H]1O
EC numbers: 2.7.11.8 (Fas-activated serine/threonine kinase)

The same reaction in each source database:
- MetaCyc 2.7.11.8-RXN: Fas-activated serine/threonine protein + ATP = Fas-activated serine/threonine phosphoprotein + ADP
- ModelSEED rxn17695 (FASTK; 2.7.11.8-RXN.c; ATP:[Fas-activated serine/threonine protein] phosphotransferase; FAST; Fas-activated serine/threonine kinase; STK10): ATP + Fas-activated-ser-thre-protein = ADP + Fas-activated-ser-thre-protein-P
- ModelSEED rxn37945 (2.7.11.8-RXN.e; ATP:[Fas-activated serine/threonine protein] phosphotransferase; FAST; FASTK; Fas-activated serine/threonine kinase; STK10): ATP + Fas-activated-ser-thre-protein = ADP + Fas-activated-ser-thre-protein-P
